MNXR164575: reaction in the MetaNetX namespace

Reaction: cis-aconitate (MNXM1092518) + FADH2 (MNXM1105762) + 2 H(+) (MNXM1) = FAD (MNXM1364149) + tricarballylate (MNXM4854)
Mass and charge balanced.
Compounds:
- cis-aconitate (MNXM1092518; chebi:16383), C6H3O6, charge -3, SMILES O=C([O-])/C=C(/CC(=O)[O-])C(=O)[O-]
- FADH2 (MNXM1105762; chebi:58307), C27H33N9O15P2, charge -2, SMILES CC1=CC2=C(C=C1C)N(C[C@H](O)[C@H](O)[C@H](O)COP(=O)([O-])OP(=O)([O-])OC[C@H]1O[C@@H](N3C=NC4=C3N=CN=C4N)[C@H](O)[C@@H]1O)C1=C(N2)C(=O)NC(=O)N1
- H(+) (MNXM1; mnx:PROTON), H, charge 1, SMILES [H+]
- FAD (MNXM1364149; chebi:57692), C27H33N9O15P2, charge 0, SMILES CC1=CC2=C(C=C1C)N(C[C@H](O)[C@H](O)[C@H](O)COP(=O)(O)OP(=O)(O)OC[C@H]1O[C@@H](N3C=NC4=C3N=CN=C4N)[C@H](O)[C@@H]1O)C1=NC(=O)NC(=O)C1=N2
- tricarballylate (MNXM4854; chebi:62517), C6H5O6, charge -3, SMILES O=C([O-])CC(CC(=O)[O-])C(=O)[O-]
EC numbers: 1.3.8.M1

The same reaction in each source database:
- MetaCyc RXN-20071: propane-1,2,3-tricarboxylate + FAD + H+ => cis-aconitate + FADH2
